LY 171883
Danio rerio, Comparative Toxicogenomics Database, MeSH C044660

Effects on cell and tissue processes:
- LY 171883 inhibits the reaction [triphenyl phosphate results in increased pericardium morphogenesis], in Embryo, Nonmammalian, Pericardium (PMID 29529285)
